Pathway: spermidine biosynthesis
Organism: Thermoanaerobacter pseudethanolicus (strain ATCC 33223 / 39E) (Clostridium thermohydrosulfuricum)

Class: Amine and polyamine biosynthesis

Sub-pathway: spermidine from putrescine
Step 1 of 1: Polyamine aminopropyltransferase, gene speE (Teth39_1143), UniProt B0K9I5, EC 2.5.1.16
  S-adenosyl 3-(methylsulfanyl)propylamine + putrescine = S-methyl-5'-thioadenosine + spermidine + H(+) [RHEA:12721]
  Location: Cytoplasm
  Evidence for the pathway: by sequence model
